Reaction: NADP+ + Xylitol <-> L-Xylulose + NADPH (SABIO-RK)

Rattus norvegicus: L-xylulose reductase (EC 1.1.1.10).
  NADP+ + Xylitol => L-Xylulose + NADPH; recombinant; pH 7, 25 °C; Km(NADP+) 3e-06 M, kcat 9.5 s^-1